Pathway figure: Insulin signaling pathway: intracellular insulin signaling is initiated by insulin receptor tyrosine kinase activity leading to the activation of both the PI3K-Akt pathway and the MAPK pathway
Paper: A Role for Insulin in Diabetic Neuropathy. Caleb W. Grote, et al. Front Neurosci. 2016;10:581. PMC5179551, F1
Automatic matches of the figure's words to Homo sapiens gene names (unchecked): GRB2, GSK3B, BAD

Caption: The insulin signaling pathway: intracellular insulin signaling is initiated by insulin receptor tyrosine kinase activity leading to the activation of both the PI3K-Akt pathway and the MAPK pathway. The most well characterized function of insulin signaling is glucose homeostasis; however insulin stimulates several other cellular mechanisms including the biosynthesis of proteins, glycogen, and lipids. Insulin receptor substrate (IRS), glycogen synthetase kinase β (GSK3β), extracellular signal-related kinase (ERK), Srchomology-2-containing protein (Shc), forkhead box protein O1 (FOXO1), Akt substrate of 160 kDa (AS160), mammalian target of rapamycin complex (mTorc), p70 ribosomal protein S6 kinase (p70S6K), hormone sensitive lipase (HSL), phosphodiesterase (PDE), protein kinase A (PKA), phosphoinositide dependent kinase (PDK), Growth factor receptor-bound protein 2 (Grb2), son of sevenless (SOS).
